Octadecynoyl-ACP (cpd15271) in ModelSEED biochemistry

formula C29H51N2O8PRS, charge -1, mass 619.0

Synonyms: Octadecynoyl-ACP (n-C18:2ACP)

BiGG ocdcyaACP

Formed in:
- 4 NADPH + 2 O2 + 4 H+ + Malonyl-acyl-carrierprotein- + Palmitoyl-ACP <=> 5 H2O + 4 NADP + CO2 + ACP + Octadecynoyl-ACP (rxn09425)
- Octadecynoyl-ACP [outside] <=> Octadecynoyl-ACP [inside] (rxn09756)
- 14 NADPH + 13 H+ + Acetoacetyl-ACP + 7 Malonyl-acyl-carrierprotein- <=> 8 H2O + 14 NADP + 7 CO2 + 7 ACP + Octadecynoyl-ACP (rxn30458)
Consumed in:
- H2O + Octadecynoyl-ACP <=> ACP + octadecynoate (rxn09454, EC 3.1.2.14)
- H2O + Octadecynoyl-ACP <=> ACP + octadecadienoate (n-C18:2) (rxn13267)
- Glycerol-3-phosphate + 0.08 Hexadecenoyl-ACP + 0.04 Octadecanoyl-ACP + 0.06 Octadecynoyl-ACP + 1.38 Palmitoyl-ACP + 0.26 Myristoyl-ACPs + 0.06 cis-octadec-11-enoyl-[acyl-carrier protein] + 0.12 Octadecatetraenoyl-ACP (n-C18:4ACP) <=> 2 ACP + 0.02 Phosphatidate (S. typhimurium) (rxn30511)